A compound

Properties
- Formula: C7H13N3O3R2

This compound is Protein 5-hydroxylysine.
KEGG compound C03429

Cross-references
- PubChem: 6256
- ChEBI: 8527
